Candidate Homo sapiens genes, from OCR of the figure and alias matching: TGFB2, SPRY2, TGFB1, MAPK3, MAPK1, SMAD2, TGFB3

Caption: TGFβ signals through canonical pathway and non-canonical pathway. The canonical pathway needs phosphorylation of Smad2, and can be blocked by SB431542. The non-canonical pathway needs phosphorylation of ERK1/2, and can be inhibited by U0126. Spry2 can block both canonical and non-canonical pathways, thus suppress TGFβ-induced EMT.
Paper: Sprouty2 Suppresses Epithelial-Mesenchymal Transition of Human Lens Epithelial Cells through Blockade of Smad2 and ERK1/2 Pathways. Xuhua Tan, et al. PLoS One. 2016;11(7):e0159275. PMC4944964, F7
Pathway figure: Sprouty2 Suppresses Epithelial-Mesenchymal Transition of Human Lens Epithelial Cells through Blockade of Smad2 and ERK1/2 Pathways
